Reaction: H+ + NADPH + O2 + Testosterone <-> H2O + NADP+ + 16beta-Hydroxytestosterone (SABIO-RK)

Homo sapiens: cholesterol 24-hydroxylase (EC 1.14.14.25), CYP46A1 (Q9Y6A2). Source: Broad substrate specificity of human cytochrome P450 46A1 which initiates cholesterol degradation in the brain (PMID 14640697).
  NADPH + O2 + H+ + Testosterone => H2O + 16beta-Hydroxytestosterone + NADP+; tissue brain; rate law Michaelis-Menten; recombinant; pH 7.2, 37 °C; concentration(NADPH) 0.001 M, kcat 0.03333 mol s^-1 mol^-1, concentration(Testosterone) 0.0001 M, concentration(unknown compound) 5e-07 M